Beneficial Role of Vitamin D on Endothelial Progenitor Cells (EPCs) in Cardiovascular Diseases
Beneficial Role of Vitamin D on Endothelial Progenitor Cells (EPCs) in Cardiovascular Diseases. Atanu Sen, et al. J Lipid Atheroscler. 2022 Sep;11(3):229-249. PMC9515729, F2

EPC, endothelial progenitor cell; VDR, vitamin D receptor; RXR, retinoid X receptor; VDRE, vitamin D response element; eNOS, endothelial nitric oxide synthase; VEGF, vascular endothelial growth factor; NO, nitric oxide; SDF, stromal derived factor; MMP, matrix metalloproteinase; VCAM-1, vascular cell adhesion molecule-1; ICAM-1, intercellular adhesion molecule-1; IL, interleukin.

Text mining of the figure suggests these Homo sapiens genes: ICAM1, VCAM1, IL6, VDR
Text mining of the figure suggests these Mus musculus genes: oh, Il6, Vdr
